Organism: Oryza glaberrima (African rice)

Member: Granule-bound starch synthase 1, chloroplastic/amyloplastic, gene WAXY, UniProt Q42968, EC 2.4.1.242
  an NDP-alpha-D-glucose + [(1->4)-alpha-D-glucosyl](n) = [(1->4)-alpha-D-glucosyl](n+1) + a ribonucleoside 5'-diphosphate + H(+) [RHEA:15873]
  Location: Plastid, chloroplast. Plastid, amyloplast

Pathway: starch biosynthesis (glycan biosynthesis) in Oryza glaberrima (African rice).
